Reaction: a 5,10-methenyltetrahydrofolate + H2O = an N10-formyltetrahydrofolate
Not balanced or not checked.
Compounds:
- a 5,10-methenyltetrahydrofolate (MNXM1101127; metacycM:5-10-METHENYL-THF-GLU-N), C20H20N7O5*, charge 0, SMILES [*]C(=O)CC[C@H](NC(=O)C1=CC=C(N2C=[N+]3C4=C(N=C(N)NC4=O)NC[C@@H]3C2)C=C1)C(=O)[O-]
- H2O (WATER; mnx:WATER), H2O, charge 0, SMILES [H]O[H]
- an N10-formyltetrahydrofolate (MNXM8615; metacycM:FORMYL-THF-GLU-N), C20H21N7O6*, charge -1, SMILES [*]C(=O)CC[C@H](NC(=O)C1=CC=C(N(C=O)C[C@H]2CNC3=C(N2)C(=O)NC(N)=N3)C=C1)C(=O)[O-]

The same reaction in each source database:
- MetaCyc: a 5,10-methenyltetrahydrofolate + H2O <=> an N10-formyltetrahydrofolate + H+
- ModelSEED: H2O + 5-10-METHENYL-THF-GLU-N = H+ + FORMYL-THF-GLU-N

Names: methenyltetrahydrofolate cyclohydrolase
EC numbers: 3.5.4.9 (methenyltetrahydrofolate cyclohydrolase)
Source identifiers: MetaCyc METHENYLTHFCYCLOHYDRO-RXN, ModelSEED rxn46254
MetaNetX MNXR116053
